Organism: Homo sapiens
Source: CORUM
Cell line: apoptotic THP.1 cells or THP.1 cells, dATP activated
Purification: cosedimentation; molecular sieving
Reference: PMID 10428850

Subunits (2):
- CASP3 (caspase 3): Caspase-3
- CASP7 (caspase 7): Caspase-7

Complex: Microaposome complex
Functions: apoptotic process
